5 reactions in ModelSEED biochemistry, ordered through shared intermediates.

1. H2O + H+ + Creatinine => NH3 + N-Methylhydantoin
  Creatinine iminohydrolase, rxn02090; EC 3.5.4.1, 3.5.4.21
2. 2 H2O + ATP + N-Methylhydantoin => ADP + Phosphate + 2 H+ + N-Carbamoylsarcosine
  N-Methylimidazolidine-2,4-dione amidohydrolase (ATP-hydrolysing), rxn02281; EC 3.5.2.14
3. H2O + 2 H+ + N-Carbamoylsarcosine => CO2 + NH3 + Sarcosine
  N-Carbamoylsarcosine amidohydrolase, rxn01140; EC 3.5.1.59
4. H2O + O2 + Sarcosine => H2O2 + Glycine + Formaldehyde
  sarcosine:oxygen oxidoreductase (demethylating), rxn00433; EC 1.5.3.1
5. H2O + Sarcosine + ETF-Oxidized <=> Glycine + Formaldehyde + ETF-Reduced
  sarcosine dehydrogenase, rxn27099; EC 1.5.8.3

These steps belong to the MetaCyc pathway creatinine degradation II.
Classes: Creatinine Degradation; Amine and Polyamine Degradation; Degradation/Utilization/Assimilation